Organism: Rattus norvegicus
Source: CORUM 5.0

Subunits:
Egfr
shc

Complex: Shc-Egfr complex, EGF stimulated